RHEA:78731: (3S)-hydroxyeicosanoyl-CoA + NAD(+) = 3-oxoeicosanoyl-CoA + NADH + H(+)

Left side:
- (3S)-hydroxyeicosanoyl-CoA [(3S)-3-hydroxyicosanoyl-CoA(4−)]: CHEBI:87562; formula C41H70N7O18P3S, charge -4; SMILES CCCCCCCCCCCCCCCCC[C@H](O)CC(=O)SCCNC(=O)CCNC(=O)[C@H](O)C(C)(C)COP(=O)([O-])OP(=O)([O-])OC[C@H]1O[C@@H](n2cnc3c(N)ncnc32)[C@H](O)[C@@H]1OP(=O)([O-])[O-]
- NAD(+) [NAD(1−)]: CHEBI:57540; formula C21H26N7O14P2, charge -1; SMILES NC(=O)c1ccc[n+]([C@@H]2O[C@H](COP(=O)([O-])OP(=O)([O-])OC[C@H]3O[C@@H](n4cnc5c(N)ncnc54)[C@H](O)[C@@H]3O)[C@@H](O)[C@H]2O)c1
Right side:
- 3-oxoeicosanoyl-CoA [3-oxoicosanoyl-CoA(4−)]: CHEBI:65115; formula C41H68N7O18P3S, charge -4; SMILES CCCCCCCCCCCCCCCCCC(=O)CC(=O)SCCNC(=O)CCNC(=O)[C@H](O)C(C)(C)COP(=O)([O-])OP(=O)([O-])OC[C@H]1O[C@@H](n2cnc3c(N)ncnc32)[C@H](O)[C@@H]1OP(=O)([O-])[O-]
- NADH [NADH(2−)]: CHEBI:57945; formula C21H27N7O14P2, charge -2; SMILES NC(=O)C1=CN([C@@H]2O[C@H](COP(=O)([O-])OP(=O)([O-])OC[C@H]3O[C@@H](n4cnc5c(N)ncnc54)[C@H](O)[C@@H]3O)[C@@H](O)[C@H]2O)C=CC1
- H(+) [hydron]: CHEBI:15378; formula H, charge 1; SMILES [H+]
Reaction SMILES (left to right): CCCCCCCCCCCCCCCCC[C@H](O)CC(=O)SCCNC(=O)CCNC(=O)[C@H](O)C(C)(C)COP(=O)([O-])OP(=O)([O-])OC[C@H]1O[C@@H](N2C=NC3=C2N=CN=C3N)[C@H](O)[C@@H]1OP(=O)([O-])[O-].NC(=O)C1=CC=C[N+]([C@@H]2O[C@H](COP(=O)([O-])OP(=O)([O-])OC[C@H]3O[C@@H](N4C=NC5=C4N=CN=C5N)[C@H](O)[C@@H]3O)[C@@H](O)[C@H]2O)=C1>>CCCCCCCCCCCCCCCCCC(=O)CC(=O)SCCNC(=O)CCNC(=O)[C@H](O)C(C)(C)COP(=O)([O-])OP(=O)([O-])OC[C@H]1O[C@@H](N2C=NC3=C2N=CN=C3N)[C@H](O)[C@@H]1OP(=O)([O-])[O-].NC(=O)C1=CN([C@@H]2O[C@H](COP(=O)([O-])OP(=O)([O-])OC[C@H]3O[C@@H](N4C=NC5=C4N=CN=C5N)[C@H](O)[C@@H]3O)[C@@H](O)[C@H]2O)C=CC1.[H+]
Status: approved, chemically balanced.
Gene Ontology function: GO:0016509 long-chain (3S)-3-hydroxyacyl-CoA dehydrogenase (NAD+) activity
Specific form of: a long-chain (3S)-3-hydroxy fatty acyl-CoA + NAD(+) = a long-chain 3-oxo-fatty acyl-CoA + NADH + H(+) (RHEA:52656)

Enzymes curated in Swiss-Prot (4 proteins, 4 organisms):
- Homo sapiens (Human): HADHA, Trifunctional enzyme subunit alpha, mitochondrial (P40939; physiological direction left-to-right; curator inference; PMID:8163672, PMID:8651282)
- Mus musculus (Mouse): Hadha, Trifunctional enzyme subunit alpha, mitochondrial (Q8BMS1; physiological direction left-to-right; by similarity)
- Rattus norvegicus (Rat): Hadha, Trifunctional enzyme subunit alpha, mitochondrial (Q64428; physiological direction left-to-right; by similarity)
- Sus scrofa (Pig): HADHA, Trifunctional enzyme subunit alpha, mitochondrial (Q29554; physiological direction left-to-right; by similarity)
